Organism: Homo sapiens
Source: CollecTRI2
Regulator class: DNA-binding transcription factor
Content: signed links from curated resources and from text mining of abstracts (ExTRI2); counts in brackets are statements of an increase or a decrease

Repressed targets (1):
- PTCH1 (patched 1): ExTRI2, NTNU Curated (0 up, 3 down); PMID 21177534

Regulator: ZNF431 (zinc finger protein 431)
